SLC9A1
Organism: Homo sapiens

Complexes listed under this subunit:
- SLC9A1 x2 [PDB; PDB:7dsw]
- Sodium/proton exchanger complex, NHE1-CHP3 variant: SLC9A1 x2, TESC x2 [ComplexPortal; PMID 14755292, 30287853, 23506868]
- Sodium/proton exchanger complex, NHE1-CHP2 variant: CHP2 x2, SLC9A1 x2 [ComplexPortal, PDB; PMID 16710297, 14755292, 31912575; PDB:2BEC, PDB:2bec]
- Sodium/proton exchanger complex, NHE1-CHP1 variant: SLC9A1 x2, CHP1 x2 [ComplexPortal, PDB; PMID 34108458, 14755292, 17050540; PDB:7DSX, PDB:7dsv, PDB:7dsx, PDB:2E30, PDB:2e30, PDB:7DSV]